A drug

[Properties]
* Formula: C24H23N3O2
* Exact mass: 385.1790
* Mol weight: 385.46

[Efficacy]
* Antipsychotic, Dopamine D2 receptor antagonist, Serotonin 5-HT1A receptor agonist

[Targets]
* HTR1A
* DRD2

[Pathways of the targets]
* Neuroactive ligand-receptor interaction (hsa04080)
* Serotonergic synapse (hsa04726)
* Dopaminergic synapse (hsa04728)

[Interactions]
* Drug interaction

[Class]
* Neuropsychiatric agent
* DG01483  5-HT1A-receptor agonist
* DG01478  Dopamine antagonist
* DG01474  Dopamine D2-receptor antagonist

This drug is Bifeprunox (USAN/INN).
KEGG drug D06566
Also called: OPC-4392

[Classification]
* Drug groups > Neuropsychiatric agent > DG01483  5-HT1A-receptor agonist > DG01304  Bifeprunox
* Drug groups > Neuropsychiatric agent > DG01478  Dopamine antagonist > DG01474  Dopamine D2-receptor antagonist > DG01304  Bifeprunox
* Target-based classification of drugs > G Protein-coupled receptors > Rhodopsin family > Dopamine > DRD2
* Target-based classification of drugs > G Protein-coupled receptors > Rhodopsin family > Serotonin > HTR1A

[Comment]
* Acute schizophrenia
* Chemical structure group: DG01304

[Cross-references]
* CAS: 350992-10-8
* PubChem: 47208222
* ChEBI: 177517
* LigandBox: D06566
